Reaction: (R)-carnitine (MNXM1105737) [side 1] + O-propanoyl-(R)-carnitine (MNXM1105887) [side 2] = (R)-carnitine (MNXM1105737) [side 2] + O-propanoyl-(R)-carnitine (MNXM1105887) [side 1]
Mass and charge balanced. Transport between compartments.
Compounds:
- (R)-carnitine (MNXM1105737; chebi:16347), C7H15NO3, charge 0, SMILES C[N+](C)(C)C[C@H](O)CC(=O)[O-]
- O-propanoyl-(R)-carnitine (MNXM1105887; chebi:53210), C10H19NO4, charge 0, SMILES CCC(=O)O[C@H](CC(=O)[O-])C[N+](C)(C)C

The same reaction in each source database:
- BiGG: L-Carnitine [peroxisome] + Propionyl-carnitine [cytosol] = L-Carnitine [cytosol] + Propionyl-carnitine [peroxisome]
- BiGG: L-Carnitine [cytosol] + Propionyl-carnitine [mitochondrion] = L-Carnitine [mitochondrion] + Propionyl-carnitine [cytosol]
- Rhea: O-propanoyl-(R)-carnitine(in) + (R)-carnitine(out) = O-propanoyl-(R)-carnitine(out) + (R)-carnitine(in)

Names: Carnitine-propcarnitine carrier, peroxisomal; Mitochondrial Carrier (Mc)
EC numbers: 2.A.29.8.3
Source identifiers: BiGG CRNCAR3tp, BiGG r2437, Rhea 49912
MetaNetX MNXR190832
